Curated chemical-gene interactions, Comparative Toxicogenomics Database
Organism: organism not stated

Interactions in context:
- the compound binds to and results in increased activity of BDKRB1 protein (PMID 22554775)

Compound: kallidin, des-Arg(10)- (MeSH C052787)
